3-aminobenzamide
Mus musculus, Comparative Toxicogenomics Database, MeSH C025160

3-aminobenzamide results in increased expression of mRNA:
- Adipoq, Adipor1, Adipor2 (PMID 18815186)

3-aminobenzamide results in decreased ADP-ribosylation of protein:
- Nr1h3 (PMID 27026705)

3-aminobenzamide results in decreased activity of protein:
- Parp1 (PMID 27026705)

Interactions in context:
- 3-aminobenzamide promotes the reaction [Alitretinoin promotes the reaction [T0901317 results in increased expression of ABCA1 mRNA]] (PMID 27026705)
- 3-aminobenzamide promotes the reaction [Alitretinoin results in increased expression of ABCA1 mRNA] (PMID 27026705)
- 3-aminobenzamide promotes the reaction [T0901317 results in increased expression of ABCA1 mRNA] (PMID 27026705)
- 3-aminobenzamide inhibits the reaction [[oxyhyponitrite results in increased abundance of nitroxyl] which results in increased activity of CASP3 protein] (PMID 11744336)
- 3-aminobenzamide inhibits the reaction [Bleomycin results in increased secretion of CXCL2 protein] (PMID 26600069)
- 3-aminobenzamide inhibits the reaction [lipopolysaccharide, E coli O55-B5 results in increased expression of IL1B mRNA] (PMID 19962977)
- 3-aminobenzamide inhibits the reaction [lipopolysaccharide, E coli O55-B5 results in increased expression of MPO protein] (PMID 19962977)
- 3-aminobenzamide inhibits the reaction [lipopolysaccharide, E coli O55-B5 results in increased expression of NFKBIA mRNA] (PMID 19962977)
- 3-aminobenzamide inhibits the reaction [PARP1 protein results in increased susceptibility to Acetaminophen] (PMID 15601672)

Effects on cell and tissue processes:
- [3-aminobenzamide results in decreased long-term memory] which affects behavioral fear response, in Hippocampus (PMID 26471780)
- 3-aminobenzamide inhibits the reaction [Asbestos, Crocidolite results in increased cell death], in Macrophages (PMID 2540689)
- 3-aminobenzamide results in decreased long-term memory, in Hippocampus (PMID 26471780)
- 3-aminobenzamide inhibits the reaction [[oxyhyponitrite results in increased abundance of nitroxyl] which results in increased negative regulation of mitochondrial membrane potential], in Thymocytes (PMID 11744336)
- 3-aminobenzamide inhibits the reaction [[oxyhyponitrite results in increased abundance of nitroxyl] which results in increased positive regulation of apoptotic DNA fragmentation], in Thymocytes (PMID 11744336)
- 3-aminobenzamide promotes the reaction [T0901317 results in increased positive regulation of cholesterol efflux], in RAW 264.7 Cells (PMID 27026705)
- 3-aminobenzamide results in increased positive regulation of cholesterol efflux, in RAW 264.7 Cells (PMID 27026705)
- 3-aminobenzamide results in increased positive regulation of cholesterol efflux, in Bone Marrow Cells, Macrophages, Cells, Cultured (PMID 27026705)
- ABCA1 gene mutant form inhibits the reaction [3-aminobenzamide results in increased positive regulation of cholesterol efflux], in Bone Marrow Cells, Macrophages, Cells, Cultured (PMID 27026705)
- 3-aminobenzamide inhibits the reaction [Bleomycin results in increased positive regulation of lymphocyte chemotaxis], in Lung (PMID 26600069)
- 3-aminobenzamide inhibits the reaction [Bleomycin results in increased positive regulation of macrophage chemotaxis], in Lung (PMID 26600069)
- 3-aminobenzamide analog inhibits the reaction [Peroxynitrous Acid results in increased positive regulation of necrotic cell death], in Thymocytes, Cells, Cultured (PMID 12006805)
- 3-aminobenzamide inhibits the reaction [[oxyhyponitrite results in increased abundance of nitroxyl] which results in increased positive regulation of necrotic cell death], in Thymocytes (PMID 11744336)
- 3-aminobenzamide inhibits the reaction [Bleomycin results in increased positive regulation of neutrophil extravasation], in Lung (PMID 26600069)
- 3-aminobenzamide inhibits the reaction [[oxyhyponitrite results in increased abundance of nitroxyl] which results in increased positive regulation of superoxide anion generation], in Thymocytes (PMID 11744336)
- 3-aminobenzamide inhibits the reaction [[oxyhyponitrite results in increased abundance of nitroxyl] which results in increased protein poly-ADP-ribosylation], in Thymocytes (PMID 11744336)
- 3-aminobenzamide results in decreased response to heat, in Liver (PMID 18091544)
- [3-aminobenzamide results in decreased response to heat] which results in decreased abundance of Poly Adenosine Diphosphate Ribose, in Liver (PMID 18091544)
- [3-aminobenzamide results in decreased response to heat] which results in decreased expression of IL1B protein, in Liver (PMID 18091544)
- [3-aminobenzamide results in decreased response to heat] which results in decreased expression of MPO protein, in Liver (PMID 18091544)
- 3-aminobenzamide results in increased wound healing, in Skin (PMID 25014793)
